SynGO synapse annotation of Epb41l1
Organism: Mus musculus
Type: Gene Ontology causal activity model
Rationale: Besides associating with actin cytoskeleton, protein 4.1N (EPB41L1) binds specifically to the membrane proximal region (MPR) of GluR1 but not GluR2 (PMID:12574408, PMID:11050113). Figure 3,4: Protein 4.1N (EPB41L1) is required for activity dependent GluR1 (GluA1/GRIA1) insertion. Figure 6: de-palmitoylation of the C811 residue facilitates phosphorylation within GluR1 MPR by PKC, which in turn enhances the interaction between 4.1N and GluR1. Figure 7,8: siRNA knockdown of protein 4.1N reduced expression levels of endogenous GluR1 containing AMPARs. Furthermore, 4.1N is required for LTP expression in acute hippocampal slices of adult mice.. Experimental description: M&M: "Hippocampal neurons from embryonic day 18 (E18) rats". "Acute hippocampal slices were prepared 1 week after virus injection. Mice were anesthetized with intraperitoneal injection of avertin". we annotate against mouse species (intact tissue assays), but this paper has evidence for both species.
Gene products: Epb41l1

Annotated activities:
1. activity of Epb41l1 [RNAi, cell fractionation, cell-based assay, confocal microscopy, direct assay, over expression analysis, patch-clamp recording, qualitative western immunoblotting: PMID 19503082]
   part of: regulation of exocytic insertion of neurotransmitter receptor to postsynaptic membrane [PMID 19503082]